bisanhydrobacterioruberin hydratase
Rhea reaction RHEA:38375

Enzyme classification: EC 4.2.1.161, bisanhydrobacterioruberin hydratase
Equation: bacterioruberin = bisanhydrobacterioruberin + 2 H2O
Left side:
- bacterioruberin: CHEBI:49388; formula C50H76O4, charge 0; SMILES CC(/C=C/C=C(C)/C=C/C=C(C)/C=C/[C@H](CCC(C)(C)O)C(C)(C)O)=C\C=C\C=C(C)\C=C\C=C(C)\C=C\C=C(C)\C=C\[C@H](CCC(C)(C)O)C(C)(C)O
Right side:
- bisanhydrobacterioruberin: CHEBI:87121; formula C50H72O2, charge 0; SMILES CC(C)=CC[C@@H](/C=C/C(C)=C/C=C/C(C)=C/C=C/C(C)=C/C=C/C=C(C)/C=C/C=C(C)/C=C/C=C(C)/C=C/[C@H](CC=C(C)C)C(C)(C)O)C(C)(C)O
- 2 x H2O [water]: CHEBI:15377; formula H2O, charge 0; SMILES O
Reaction SMILES (left to right): CC(/C=C/C=C(C)/C=C/C=C(C)/C=C/[C@H](CCC(C)(C)O)C(C)(C)O)=C\C=C\C=C(C)\C=C\C=C(C)\C=C\C=C(C)\C=C\[C@H](CCC(C)(C)O)C(C)(C)O>>CC(C)=CC[C@@H](/C=C/C(C)=C/C=C/C(C)=C/C=C/C(C)=C/C=C/C=C(C)/C=C/C=C(C)/C=C/C=C(C)/C=C/[C@H](CC=C(C)C)C(C)(C)O)C(C)(C)O.[H]O[H].[H]O[H]
Status: approved, chemically balanced.
Cross-references: MetaCyc RXN-16711
Comment: Multi-step reaction: RHEA:47268 and RHEA:47272.

Enzymes curated in Swiss-Prot (1 proteins, 1 organisms):
- Haloarcula japonica (strain ATCC 49778 / DSM 6131 / JCM 7785 / NBRC 101032 / NCIMB 13157 / TR-1): cruF, Bisanhydrobacterioruberin hydratase (A0A0A1GNF2; experimental; PMID:25712483)

Literature: PMID:25712483
